SATB1: innate immunity interactions
Curated in InnateDB. Organism: Homo sapiens.

- SATB1 directly interacts with CD8B promoter (direct interaction; CD8B DNA). electrophoretic mobility shift assay, PMID 11937547